Organism: Arabidopsis thaliana
Source: ATRM (Arabidopsis Transcriptional Regulatory Map)

Activated targets (3):
- AP1 (AT1G69120), K-box region and MADS-box transcription factor family protein: PMID 19686687, 15882589
- AGL8 (AT5G60910), AGAMOUS-like 8: PMID 19686687
- LFY (AT5G61850), floral meristem identity control protein LEAFY (LFY): PMID 19686687

Regulon: SPL3 regulon
Regulator gene: AT2G33810, squamosa promoter binding protein-like 3
